PSMA1: pathway-derived functional interactions
Reactome functional interaction network. Organism: Homo sapiens.

- PSMA1 acts on [catalysis] AMER1, ANAPC1, ANAPC10, ANAPC11, ANAPC15, ANAPC16, ANAPC2, ANAPC4, ANAPC5, ANAPC7, APC, APOBEC3G, AURKA, AURKB, AXIN1, AXIN2, BIRC2, BIRC3, BTRC, BUB1B, BUB3, CCDC22, CCND1, CCNE1, CCNE2, CD4, CD40, CD40LG, CDC16, CDC20, CDC23, CDC25A, CDC26, CDC27, CDC6, CDK1, CDK2, CDKN1A, CDKN1B, CFTR, CKS1B, COMMD1, COP1, CRY1, CRY2, CSNK1A1, CTNNB1, CUL1, CUL2, CUL3, CUL5, DVL1, DVL2, DVL3, EGLN1, EGLN3, ELOB, ELOC, EPAS1, FBXL7, FBXO5, FZR1, GLI1, GLI2, GLI3, GMNN, GSK3B, GTSE1, HECW1, HIF1A, HIF3A, HIVEP3, HNRNPD, ITCH, KLHL12, LIMD1, LTA, LTB, LTBR, MAD2L1, MAP3K14, MAPK6, NF1, NFE2L2, NFKB1, NFKB2, NFKBIA, NFKBIB, NFKBIE, NOTCH4, NUMB, OAZ1, OAZ2, OAZ3, ODC1, ORC1, PAK2, PER1, PER2, PLK1, PRICKLE1, PTEN, PTTG1, RB1, RBX1, REL, RELA, RELB, RNF146, ROBO3, RPS27A, RUNX2, RUNX3, SHH, SKP1, SKP2, SMURF2, SPOP, SPRED1, SUFU, TNF, TNFRSF11A, TNFRSF12A, TNFRSF13C, TNFRSF1B, TNFSF11, TNFSF12, TNFSF13B, TNFSF14, TNKS, TNKS2, TP53, TP73, TRAF2, TRAF3, UBA52, UBB, UBC, UBE2C, UBE2D1, UBE2E1, UBE2S, UBXN7, VHL, WWP1, ZSWIM8.
- PSMA1 is functionally linked, without direction, to [same complex, shared input] ADRM1, NEDD8, NUB1, POMP, PSMA2, PSMA3, PSMA4, PSMA5, PSMA6, PSMA7, PSMA8, PSMB1, PSMB10, PSMB11, PSMB2, PSMB3, PSMB4, PSMB5, PSMB6, PSMB7, PSMB8, PSMB9, PSMC1, PSMC2, PSMC3, PSMC4, PSMC5, PSMC6, PSMD1, PSMD11, PSMD12, PSMD13, PSMD14, PSMD2, PSMD3, PSMD6, PSMD7, PSMD8, PSME1, PSME2, PSME3, PSME4, PSMF1, PSMG1, PSMG2, PSMG3, PSMG4, RIPPLY2, SEM1, TBX6, UBD, UCHL5, USP14.
- PSMA1 is functionally linked, without direction, to [shared input] PAAF1, PSMD10, PSMD4, PSMD5.